InR
Drosophila melanogaster, iPTMnet

Note: the organism is that of the substrates

Substrates (phosphorylation sites) (1):
- InR (Insulin-like receptor): Y1549 (UniProt); Y1550 (UniProt); PMID 21707536
